CDH1 signalling
Organism: Mus musculus
Source: CellChatDB v2

Ligand -> receptor pairs (+ joins subunits):
Cdh1 -> Itga2+Itgb1 (cell-cell contact; PMID 12392763)
Cdh1 -> Itgae+Itgb7 (cell-cell contact; PMID 9425167)
Cdh1 -> Klrg1 (cell-cell contact; PMID 19604491)

Ligand-side genes: Cdh1 (Cadherin-1)
Receptor genes: Itga2 (Integrin alpha-2); Itgae (Integrin alpha-E); Itgb1 (Integrin beta-1); Itgb7 (Integrin beta-7); Klrg1 (Killer cell lectin-like receptor subfamily G member 1)